L-lyxose degradation

Source: MetaCyc pathway diagram

Identifier: LYXMET-PWY

Processes:
1. β-L-lyxopyranose <=> L-xylulose
   catalysed by: RhaA
2. L-xylulose + ATP => ADP + H+ + L-xylulose 5-phosphate
   catalysed by: LyxK (needs or is activated by glutathione, Mg2+) (inhibited by ATP)
3. L-xylulose 5-phosphate => L-ribulose 5-phosphate
   catalysed by: UlaE
4. L-ribulose 5-phosphate <=> D-xylulose 5-phosphate
   catalysed by: AraD; UlaF; SgbE
